Text mining of the figure suggests these Homo sapiens genes: AGO1, EZH2, SUZ12, YY1, DROSHA, DGCR8

Caption: MicroRNAs regulate gene transcription. Nuclear miRNAs can mediate both transcriptional gene silencing (TGS) and transcriptional gene activation (TGA) by targeting gene promoters. During the TGS, AGO1, DICER, EZH2, SUZ12, and YY1 proteins can be recruited on target promoters to induce the silencing through enrichment of H3K9me3 and H3K27me3. Instead, during the TGA, target promoters exhibit the enrichment of the RNA polymerase II, H3K4me3, and H3ac, H4ac; moreover, AGO1 was also found to be associated to target promoters during TGA. In the figure, black arrows indicate the miRNAs biogenesis pathway, and red and blue lines represent miRNAs translocated back to the nucleus to mediate TGS or TGA, respectively. Chromatin modifications are represented in bold.
Paper: Epigenetics and MicroRNAs in Cancer. Alice Ramassone, et al. Int J Mol Sci. 2018 Feb;19(2):459. PMC5855681, F2
Pathway figure: MicroRNAs regulate gene transcription
